Schematic diagram showing insulin pathway in C
Current understanding of immune-like responses in worms. Abdul Qadeer, et al. Comp Immunol Rep. 2025 Jun;8(NA). PMC11755087, F2

Schematic diagram showing insulin pathway in C. elegans. In C. elegans, the insulin signaling pathway involves AGE-1, the worm homolog of mammalian PI3K, which becomes activated upon the binding of an agonistic INS to the C. elegans insulin receptor, DAF-2. The phosphatase activity of DAF-18, the C. elegans homolog of mammalian PTEN negatively regulates the pathway. Activation of the insulin pathway inhibits DAF-16, the C. elegans homolog of mammalian FOXO, from translocating to the nucleus, where it regulates gene expression. (Created in https://BioRender.com)

Possible Homo sapiens genes, matched automatically to the figure's text: PDK1, SGK1, AKT1
